Pathway figure: CHOLINERGIC REGULATION OF KERATINOCYTE INNATE IMMUNITY AND PERMEABILITY BARRIER INTEGRITY: NEW PERSPECTIVES IN EPIDERMAL IMMUNITY AND DISEASE
Paper: CHOLINERGIC REGULATION OF KERATINOCYTE INNATE IMMUNITY AND PERMEABILITY BARRIER INTEGRITY: NEW PERSPECTIVES IN EPIDERMAL IMMUNITY AND DISEASE. Brenda J. Curtis, et al. J Invest Dermatol. ;132(1):28-42. PMC4648359, F1

Caption: Stress can initiate a systemic response to activate the systemic cholinergic anti-inflammatory pathway through an efferent relay and stimulate acetylcholine (ACh) release from neuronal cells in the skin (e.g. nerve cells) to potentially act on keratinocytes. The non-neuronal cholinergic system in keratinocytes is capable of producing ACh that can be released into the extracellular space to activate nAChRs. Consequently, nAChR activation dampens AMP production and epidermal barrier integrity. Injury or infection during stress can either initiate or exacerbate existing skin pathologies. Episodes of more frequent or severe outbreaks of skin disease can signal a negative feedback loop back to the brain to provoke a secondary stress response to further suppress keratinocyte AMP and barrier function.
